Relations of Homo sapiens TOP1P1 in Comparative Toxicogenomics Database, through Pathway Commons

TOP1P1 is affected by benzo[a]pyrene [PMID 27901495]; dioxygen [PMID 24236059].